NFKB1,NFKBIA,RELA Complex with Phosphate

Organism: Homo sapiens
Cofactors: Phosphate 

Subunits
Nuclear factor NF-kappa-B p105 subunit (NFKB1, UniProt P19838). NF-kappa-B is a pleiotropic transcription factor present in almost all cell types and is the endpoint of a series of signal transduction events that are initiated by a vast array of stimuli related to many biological processes such as inflammation, immunity, differentiation, cell growth, tumorigenesis and apoptosis. NF-kappa-B is a homo- or heterodimeric complex formed by the Rel-like domain-containing proteins RELA/p65, RELB, NFKB1/p105, NFKB1/p50, REL and NFKB2/p52 and the heterodimeric p65-p50 complex appears to be most abundant one. The dimers bind at kappa-B sites in the DNA of their target genes and the individual dimers have distinct preferences for different kappa-B sites that they can bind with distinguishable affinity and specificity. Different dimer combinations act as transcriptional activators or repressors, respectively. NF-kappa-B is controlled by various mechanisms of post-translational modification and subcellular compartmentalization as well as by interactions with other cofactors or corepressors. NF-kappa-B complexes are held in the cytoplasm in an inactive state complexed with members of the NF-kappa-B inhibitor (I-kappa-B) family. In a conventional activation pathway, I-kappa-B is phosphorylated by I-kappa-B kinases (IKKs) in response to different activators, subsequently degraded thus liberating the active NF-kappa-B complex which translocates to the nucleus. NF-kappa-B heterodimeric p65-p50 and RelB-p50 complexes are transcriptional activators. The NF-kappa-B p50-p50 homodimer is a transcriptional repressor, but can act as a transcriptional activator when associated with BCL3. NFKB1 appears to have dual functions such as cytoplasmic retention of attached NF-kappa-B proteins by p105 and generation of p50 by a cotranslational processing. The proteasome-mediated process ensures the production of both p50 and p105 and preserves their independent function, although processing of NFKB1/p105 also appears to occur post-translationally. p50 binds to the kappa-B consensus sequence 5'-GGRNNYYCC-3', located in the enhancer region of genes involved in immune response and acute phase reactions. In a complex with MAP3K8, NFKB1/p105 represses MAP3K8-induced MAPK signaling; active MAP3K8 is released by proteasome-dependent degradation of NFKB1/p105.
NF-kappa-B inhibitor alpha (NFKBIA, UniProt P25963)
Transcription factor p65 (RELA, UniProt Q04206). NF-kappa-B is a pleiotropic transcription factor present in almost all cell types and is the endpoint of a series of signal transduction events that are initiated by a vast array of stimuli related to many biological processes such as inflammation, immunity, differentiation, cell growth, tumorigenesis and apoptosis. NF-kappa-B is a homo- or heterodimeric complex formed by the Rel-like domain-containing proteins RELA/p65, RELB, NFKB1/p105, NFKB1/p50, REL and NFKB2/p52 and the heterodimeric p65-p50 complex appears to be most abundant one. The dimers bind at kappa-B sites in the DNA of their target genes and the individual dimers have distinct preferences for different kappa-B sites that they can bind with distinguishable affinity and specificity. Different dimer combinations act as transcriptional activators or repressors, respectively. NF-kappa-B is controlled by various mechanisms of post-translational modification and subcellular compartmentalization as well as by interactions with other cofactors or corepressors. NF-kappa-B complexes are held in the cytoplasm in an inactive state complexed with members of the NF-kappa-B inhibitor (I-kappa-B) family. In a conventional activation pathway, I-kappa-B is phosphorylated by I-kappa-B kinases (IKKs) in response to different activators, subsequently degraded thus liberating the active NF-kappa-B complex which translocates to the nucleus. NF-kappa-B heterodimeric p65-p50 and p65-c-Rel complexes are transcriptional activators. The NF-kappa-B p65-p65 complex appears to be involved in invasin-mediated activation of IL-8 expression. The inhibitory effect of I-kappa-B upon NF-kappa-B the cytoplasm is exerted primarily through the interaction with p65. p65 shows a weak DNA-binding site which could contribute directly to DNA binding in the NF-kappa-B complex. Associates with chromatin at the NF-kappa-B promoter region via association with DDX1. Essential for cytokine gene expression in T-cells (PubMed:15790681).

Regulation
IKBKB,IKBKG,CHUK Complex activates (+) NFKB1,NFKBIA,RELA Complex with Phosphate
Inhibitor of nuclear factor kappa-B kinase subunit alpha activates (+) NFKB1,NFKBIA,RELA Complex with Phosphate
NFKB1,NFKBIA,RELA Complex with Phosphate activates (+) NFKB1,NFKBIA,RELA Complex with Phosphate
NFKB1,NFKBIA,RELA Complex with Phosphate activates (+) NFKB1,NFKBIA,RELA,Ub Complex with Phosphate
NFKBIA with phosphate activates (+) NFKB1,NFKBIA,RELA Complex with Phosphate
NFKB1, RELA, Ub Complex with phosphate activates (+) NFKB1,NFKBIA,RELA Complex with Phosphate
NFKB1, RELA Complex activates (+) NFKB1,NFKBIA,RELA Complex with Phosphate
CHUK-IKBKB-IKBKG complex activates (+) NFKB1,NFKBIA,RELA Complex with Phosphate
NFKB1,NFKBIA,RELA Complex with Phosphate activates (+) Nuclear factor NF-kappa-B p105 subunit
I-kappa-B kinase (IKK) complex activates (+) NFKB1,NFKBIA,RELA Complex with Phosphate
NFKB1,NFKBIA,RELA Complex with Phosphate activates (+) NFKBIA with phsophate
NFKB1,NFKBIA,RELA Complex with Phosphate activates (+) NFKB1, RELA Complex